Organism: Shigella sonnei (strain Ss046)

Sub-pathway: alpha-ribazole from 5,6-dimethylbenzimidazole
Step 1 of 2: Nicotinate-nucleotide--dimethylbenzimidazole phosphoribosyltransferase, gene cobT (SSON_2052), UniProt Q3Z0K4, EC 2.4.2.21
  5,6-dimethylbenzimidazole + nicotinate beta-D-ribonucleotide = alpha-ribazole 5'-phosphate + nicotinate + H(+) [RHEA:11196]
  Function: Catalyzes the synthesis of alpha-ribazole-5'-phosphate from nicotinate mononucleotide (NAMN) and 5,6-dimethylbenzimidazole (DMB).
  Evidence for the pathway: by sequence model

Pathway: alpha-ribazole biosynthesis (nucleoside biosynthesis) in Shigella sonnei (strain Ss046).
